A human signalling or metabolic network element (an asterisk marks a variant)

## Definition
Adenosine -- ADK -> AMP

## Steps
(1) Adenosine is converted or moved to AMP by ADK.

## Metabolites
- Adenosine (C00212)
- AMP (C00020)

## Genes
- ADK; adenosine kinase (GeneID 132)

Name of this network: Adenosine phosphorylation
KEGG network element N01627, Homo sapiens
Type: Reference

## Network maps
- Methionine metabolism (nt06030)

## Pathways
- Purine metabolism (hsa00230)
